Cd-induced alterations within the ingenuity canonical p53-signaling pathway in C57BL/6J and SWV embryos
Cadmium-Induced Differential Toxicogenomic Response in Resistant and Sensitive Mouse Strains Undergoing Neurulation. Joshua F. Robinson, et al. Toxicol Sci. 2009 Jan;107(1):206-219. PMC2768398, FIG. 6

Cd-induced alterations within the ingenuity canonical p53-signaling pathway in C57BL/6J and SWV embryos. Cd-induced alterations in C57 and SWV embryos were mapped to the p53 Signaling canonical ingenuity pathway (w/modifications). Genes are color coded based on Cd-effect specificity. Shapes of genes indicate known functions.
